Class: voltage-gated ion channel

Ligands:
1. Approved drug: cannabidiol (channel blocker; pIC50 5.5; human; PMID 30219789)
2. Approved drug: lacosamide (channel blocker, antagonist, family selective; pIC50 4.5; rat; PMID 24065921)
3. Approved drug: lamotrigine (channel blocker, pore blocker; pIC50 4.5; rat; PMID 12604088, 7491269)
4. Approved drug: lidocaine (channel blocker, pore blocker; pIC50 5.0; rat; PMID 8799190)
5. Approved drug: phenytoin (channel blocker, pore blocker; pIC50 4.7; rat; PMID 8799190)
6. Approved drug: phenytoin (channel blocker, pore blocker; pIC50 4.9; human; PMID 1658608)
7. β-scorpion toxin Css IV (activator, partial agonist; pKd 9.7; rat; PMID 9808476)
8. aconitine (activator, partial agonist; pKd 5.9; rat; PMID 6114956)
9. batrachotoxin (activator, agonist, family selective; pKd 9.1; rat; PMID 9811906)
10. veratridine (activator, partial agonist, family selective; pKd 5.2; rat; PMID 6114956)
11. μ-conotoxin KIIIA (channel blocker, inhibition; pKd 8.3; rat; PMID 17724025)
12. μ-conotoxin SmIIIA (channel blocker, pore blocker; pKd 8.9; rat; PMID 21652775)
13. C4Pen (channel blocker, inhibition; pIC50 7.5; human)
14. GNE-616 (channel blocker, inhibition; pKd 7.9; human; PMID 30943032)
15. XPC-5462 (channel blocker, family selective; pIC50 8.0; human; PMID 38359277)
16. etidocaine (channel blocker, pore blocker; pIC50 6.0; rat; PMID 8085162)
17. saxitoxin (channel blocker, pore blocker, family selective; pIC50 8.8; rat; PMID 15815630)
18. tetrodotoxin (channel blocker, pore blocker, family selective; pIC50 8.0; rat; PMID 15815630)
19. α-scorpion toxin 2 (gating inhibitor, slows inactivation; pEC50 9.1; rat; Inhibitor of fast activation; PMID 14978247)
20. α-scorpion toxin 2 (gating inhibitor, slows inactivation; pKd 8.7; rat; Inhibitor of fast activation; PMID 8663157)
21. δ-hexatoxin-Mg1a (gating inhibitor, slows inactivation; pEC50 4.5; rat; Inhibitor of fast activation; PMID 19592486)
22. AFT-II (gating inhibitor, slows inactivation; pEC50 5.7; human; Inhibitor of fast activation; PMID 15169781)
23. ATX-II (gating inhibitor, slows inactivation; pEC50 8.1; human; Inhibitor of fast activation; PMID 15169781)
24. Bc-III (gating inhibitor, slows inactivation; pEC50 5.8; human; Inhibitor of fast activation; PMID 15169781)
25. huwentoxin IV (gating inhibitor, voltage-dependent inhibition; pKd 7.8; human; PMID 23760503)
26. protoxin II (gating inhibitor, voltage-dependent inhibition, selective; pKi 7.4; human; PMID 18728100)
27. GNE-131 (inhibitor, inhibition; pIC50 8.1; human; PMID 29737846)
28. funapide (inhibitor, inhibition; pIC50 6.2; human; PMID 31012583)
29. relutrigine (inhibitor, inhibition; pIC50 6.8; human; PMID 35037706)

Target: Nav1.2
Family: Voltage-gated sodium channels (NaV)
Genes: human SCN2A; mouse Scn2a; rat Scn2a